Curated chemical-gene interactions, Comparative Toxicogenomics Database
Organism: Mus musculus

Interactions in context:
- the compound inhibits the reaction [Carbon Tetrachloride results in increased expression of SMAD2 protein] (PMID 26337812)
- the compound inhibits the reaction [Carbon Tetrachloride results in increased expression of SMAD3 protein] (PMID 26337812)
- the compound inhibits the reaction [Carbon Tetrachloride results in increased expression of TGFB1 protein] (PMID 26337812)
- the compound inhibits the reaction [Carbon Tetrachloride results in increased expression of TGFBR1 protein] (PMID 26337812)

Compound: phyllanthin (MeSH C517985)
